Kinetic measurements of one enzymatic reaction
Salmonella typhimurium: Acting on phosphates (EC 4.2.3), spvC (P0A2M9). Source: Structural insights into the enzymatic mechanism of the pathogenic MAPK phosphothreonine lyase (PMID 18060821).
  - forward direction

Reaction: SpvC + DHTGFL-pT-E-pY-VATR <-> Enzyme-ligand complex (SABIO-RK)